MNXR183683: reaction in the MetaNetX namespace

Reaction: 6alpha-hydroxycastasterone (MNXM1372035) + Reduced flavin (MNXM728242) + O2 (MNXM735438) = Flavin (MNXM729101) + castasterone (MNXM736443) + 2 H2O (WATER)
Not balanced or not checked.
Compounds:
- 6alpha-hydroxycastasterone (MNXM1372035; chebi:20760), C28H50O5, charge 0, SMILES CC(C)[C@H](C)[C@@H](O)[C@H](O)[C@@H](C)[C@H]1CC[C@H]2[C@@H]3C[C@H](O)[C@H]4C[C@H](O)[C@H](O)C[C@]4(C)[C@H]3CC[C@]12C
- Reduced flavin (MNXM728242; seedM:cpd21035), C12H11N4O2*, charge 0, SMILES [*]N1C2=CC(C)=C(C)C=C2NC2C(=O)NC(=O)N=C21
- O2 (MNXM735438; chebi:15379), O2, charge 0, SMILES O=O
- Flavin (MNXM729101; seedM:cpd11630), C12H9N4O2*, charge 0, SMILES [*]N1C2=CC(C)=C(C)C=C2N=C2C(=O)NC(=O)N=C21
- castasterone (MNXM736443; chebi:23051), C28H48O5, charge 0, SMILES CC(C)[C@H](C)[C@@H](O)[C@H](O)[C@@H](C)[C@H]1CC[C@H]2[C@@H]3CC(=O)[C@H]4C[C@H](O)[C@H](O)C[C@]4(C)[C@H]3CC[C@]12C
- H2O (WATER; mnx:WATER), H2O, charge 0, SMILES [H]O[H]

The same reaction in each source database:
- ModelSEED rxn40815: O2 + 6alpha-Hydroxy-castasterone + Reduced flavin = 2 H2O + H+ + Flavin + Castasterone
